5-HEAT
Type: synthetic organic

Targets:
MT1 receptor [MTNR1A] (agonist, full agonist; pKi 7.8; human; PMID 11068946)
MT2 receptor [MTNR1B] (antagonist; pKi 7.1; human; PMID 11068946)